Automatic matches of the figure's words to Homo sapiens gene names (unchecked): SMARCA1, SMARCA5, SMAD4, SMAD1, SMAD5, SMAD6, SMAD7, SMAD9, SMAD2, SMAD3, SMC3, BCL2L11, NOS1, NOS2, NOS3

Caption: Schematic diagram of the signaling pathway of the mitigating effect of ginsenoside Rg1 improves the niche to increase GSC number by targeting ECR
Paper: New insights into ginsenoside Rg1 regulating the niche to inhibit age-induced germline stem cells depletion through targeting ECR/BMP signaling pathway in Drosophila. Baoyu Fu, et al. Aging (Albany NY). 2024 Feb 28;16(4). PMC10929810, F7
Pathway figure: New insights into ginsenoside Rg1 regulating the niche to inhibit age-induced germline stem cells depletion through targeting ECR/BMP signaling pathway in Drosophila
